Pathway figure: A and B, top two networks of proteins eliciting a significantly elevated (P < 0.01; mean ratio > 2) autoimmune response in WHI human prediagnostic TNBC samples, based on Ingenuity Pathway Analysis
Paper: An Autoimmune Response Signature Associated with the Development of Triple-Negative Breast Cancer Reflects Disease Pathogenesis. Hiroyuki Katayama, et al. Cancer Res. ;75(16):3246-3254. PMC4676710, Figure 1
Text mining of the figure suggests these Homo sapiens genes: CTNNB1, FOS, POR
